Curated chemical-gene interactions, Comparative Toxicogenomics Database
Organism: Canis lupus familiaris

Interactions in context:
- the compound inhibits the reaction [Hydrogen Peroxide results in increased expression of CLDN4 protein] (PMID 23816505)
- the compound inhibits the reaction [Sodium Chloride results in increased expression of CLDN4 protein] (PMID 23816505)
- the compound inhibits the reaction [Hydrogen Peroxide results in increased phosphorylation of MAPK1 protein] (PMID 23816505)
- the compound inhibits the reaction [Sodium Chloride results in increased phosphorylation of MAPK1 protein] (PMID 23816505)
- the compound inhibits the reaction [Hydrogen Peroxide results in increased phosphorylation of MAPK3 protein] (PMID 23816505)
- the compound inhibits the reaction [Sodium Chloride results in increased phosphorylation of MAPK3 protein] (PMID 23816505)
- the compound inhibits the reaction [Hydrogen Peroxide results in increased phosphorylation of MAPK8 protein] (PMID 23816505)
- the compound inhibits the reaction [Sodium Chloride results in increased phosphorylation of MAPK8 protein] (PMID 23816505)
- the compound inhibits the reaction [Hydrogen Peroxide results in increased phosphorylation of MAPK9 protein] (PMID 23816505)
- the compound inhibits the reaction [Sodium Chloride results in increased phosphorylation of MAPK9 protein] (PMID 23816505)

Effects on cell and tissue processes:
- the compound results in decreased apoptotic DNA fragmentation, in Kidney, Cell Line (PMID 8959666)

Compound: Acetylcysteine (MeSH D000111)
